TRIMming TGFB signals in Th17 cells
TRIMming TGF-β signals in Th17 cells. Aaron S. Rapaport, et al. J Exp Med. 2018 Jul 2;215(7):1775-1776. PMC6028513, F2

TGF-β signal transduction in iT reg versus Th17 cells. Upon binding of TGF-β to its receptor, the R-Smad components Smad2 and Smad3 are phosphorylated. In iT reg cells, Smad2/3 then associate with Smad4, forming a heterotrimeric complex that mediates canonical TGF-β signaling. Smad2/3/4 translocate to the nucleus and enhance transcription of a regulatory gene signature, notably Foxp3 and Il10. Here, describe a related but contrasting signaling pathway in Th17 cells. Phosphorylated Smad2/3 associates with Trim33, forming a signaling complex that mediates noncanonical TGF-β signaling. Trim33 may also cause the degradation of Smad4 via ubiquitination. Upon translocation to the nucleus, Smad2/3/Trim33 cooperate with RORγt to repress Il10 and amplify Il17a transcription, thereby optimizing Th17 cytokine responses.

Text mining of the figure suggests these Homo sapiens genes: SMAD2, SMAD3, SMAD4, TRIM33, FOXP3
